Organism: Homo sapiens

Regulation collected from pathway and interaction resources:
1. [this gene product] ([this gene product]) acts on [this gene product] [CellChatDB; PMID 32694982, 35253643]
2. Binding partners, no direction known: CRK [DOMINO, SPIKE; PMID 17474147]

Intercellular roles and location: adhesion, cell adhesion, cell surface, cell surface ligand, extracellular, intracellular, plasma membrane, plasma membrane transmembrane, receptor, transmembrane

Target: PCDHA8
Identifier: Q9Y5H6
Protein name: Protocadherin alpha-8